Vitamins on Alzheimer’s disease
Modulating Effect of Diet on Alzheimer’s Disease. Paloma Fernández-Sanz, et al. Diseases. 2019 Mar;7(1):12. PMC6473547, F5

Effects of vitamins on Alzheimer’s disease. Effect of different vitamins on Aβ and Tau pathology, inflammation, and oxidative stress. ARG: arginine. NO: nitric oxide. TNFα: Tumour Necrosis Factor α. TNF-αR: TNFα receptor. IL-1: interleukin-1. IL-1R: IL-1 receptor. TAK1: transforming growth factor beta-activated kinase 1. P38: P38 mitogen-activated protein kinases. MKK4: Mitogen-Activated Protein Kinase Kinase 4. CDK5: cyclin-dependent kinase 5. APP: amyloid-beta precursor protein. sAPPα: soluble α-APP. sAPPβ: soluble β-APP. ADAM10: ADAM Metallopeptidase Domain 10. CTF: carboxy-terminal fragment. AICD: APP intracellular domain. Homocysteine metabolic pathway. MET: methionine. SAM: S-adenosylmethionine. SAH: S-adenosylhomocysteine. HCY: homocysteine. CYS: cysteine. THF: tetrahydrofolate. 5-MTHF: 5-methyltetrahydrofolate. Met-DNA: methylated-DNA. Green arrows represent activation. Red truncated arrows represent inhibition.

Possible Homo sapiens genes, matched automatically to the figure's text: ADAM10, CDK5, MKKS
